Organism: Homo sapiens

Regulation collected from pathway and interaction resources:
ROCK1 (Rho-associated protein kinase 1) activates [this gene product] [ACSN, Adhesome, HPRD, HPRD-phos, Kinexus, PhosphoPoint, PhosphoSite, SIGNOR, Wang, iPTMnet, phosphoELM; PMID 10047517, 10970850, 12045227, 12778124, 12802084, 7579708, 8522586, 8527459, 9287351, 9456324, 20068231, 17447891]
ROCK2 (Rho-associated protein kinase 2) activates [this gene product] [ACSN, HPRD, PhosphoPoint, PhosphoSite, REACH, Wang, iPTMnet, phosphoELM; PMID 10047517, 10970850, 12045227, 12778124, 12802084, 7579708, 8522586, 8527459, 9287351, 9456324, 21242007]
SLC9A1 (Sodium/hydrogen exchanger 1) activates [this gene product] [Adhesome, Wang; PMID 10592173, 11163215, 11279064]
STK10 (Serine/threonine-protein kinase 10) acts on [this gene product] [ELM, HPRD, PhosphoSite, iPTMnet, phosphoELM; PMID 19255442, 33836044]
GNA13 (Guanine nucleotide-binding protein subunit alpha-13) activates [this gene product] [CA1, Cui2007, HPRD, Lit-BM-17, Wang; PMID 10816569]
GRK2 (G protein-coupled receptor kinase 2) acts on [this gene product] [HPRD, PhosphoSite, REACH, iPTMnet, phosphoELM; PMID 21903131]
LRRK2 (Leucine-rich repeat serine/threonine-protein kinase 2) activates [this gene product] [HPRD, Kinexus, PhosphoSite, SIGNOR, iPTMnet, phosphoELM; PMID 17447891]
PRKCA (Protein kinase C alpha type) acts on [this gene product] [NetworKIN, Wang; PMID 17570479]
RHOA (Transforming protein RhoA) activates [this gene product] [SIGNOR, iPTMnet; PMID 35267019]
VPS11 (Vacuolar protein sorting-associated protein 11 homolog) activates [this gene product] [SIGNOR; PMID 21148287]
Signalling regulators without a cited paper, each inhibits [this gene product]: CAPN1, CAPN2 [Wang]
Signalling regulators without a cited paper, each acts on [this gene product]: MAP3K8 [HPRD, PhosphoSite, iPTMnet, phosphoELM]; MAP4K4 [PhosphoSite, iPTMnet]; SLK [PhosphoSite]
Signalling regulators without a cited paper, each activates [this gene product]: PRKCE, PRKD1, SYK [Wang]; PRKCQ [HPRD, PhosphoSite, Wang, iPTMnet, phosphoELM]; SDC2 [KEGG, Wang]
AR (Androgen receptor) regulates transcription of [this gene product] [HTRIdb; PMID 20610535]
CREB5 (Cyclic AMP-responsive element-binding protein 5) represses transcription of [this gene product] [SIGNOR, TRRUST, DoRothEA confidence D; PMID 21132541]
hsa-miR-31 targets the mRNA of [this gene product] [miRTarBase, miRecords; PMID 19524507, 22089331]
hsa-miR-196a-5p targets the mRNA of [this gene product] [miRTarBase; PMID 24933454]
hsa-miR-196b-5p targets the mRNA of [this gene product] [miRTarBase; PMID 24933454]
hsa-miR-31* targets the mRNA of [this gene product] [miRecords; PMID 19524507]
hsa-miR-409-3p targets the mRNA of [this gene product] [miRTarBase; PMID 22179828]
Phosphorylation at Thr564 by ROCK1 [HPRD, KEA, PhosphoSite, SIGNOR, phosphoELM; PMID 20068231, 9456324, 17447891]; ROCK2 [HPRD, KEA, PhosphoSite, REACH, phosphoELM; PMID 9456324, 21242007]; RHOA [SIGNOR; PMID 35267019]; LRRK2 [HPRD, KEA, PhosphoSite, phosphoELM; PMID 17447891]; GRK2 [HPRD, PhosphoSite, REACH, phosphoELM; PMID 21903131]; PRKCQ [HPRD, PhosphoSite, phosphoELM]; SLK [PhosphoSite]; STK10 [HPRD, PhosphoSite, phosphoELM]; MAP3K8 [HPRD, PhosphoSite, phosphoELM]; MAP4K4 [PhosphoSite]
Phosphorylation at Thr573 by ROCK1 [HPRD, KEA, SIGNOR, phosphoELM; PMID 9456324]; ROCK2 [HPRD, KEA, phosphoELM; PMID 9456324]
Binding partners, no direction known: EZR [Adhesome, HINT, HPRD, IntAct, Lit-BM-17; PMID 9501018, 26496610, 29568061, 33961781, 35271311, 23414517]; ICAM2 [BioGRID, HPRD; PMID 11375520]; ITGB2 [Adhesome, DOMINO, HPRD, Lit-BM-17, SPIKE; PMID 17321526]

Intercellular roles and location: ecm, extracellular, intracellular, intracellular intercellular related, plasma membrane
NetPath pathways: Advanced glycation end-products (AGE/RAGE); Kit Receptor; Tumor necrosis factor (TNF) alpha

Target: RDX
Identifier: P35241
Protein name: Radixin